Reaction: ADP:D-glucose 6-phosphotransferase
KEGG reaction R05804

Equation:
ADP + D-Glucose <=> AMP + D-Glucose 6-phosphate

Compounds:
* ADP (C00008, C10H15N5O10P2)
* AMP (C00020, C10H14N5O7P)
* D-Glucose (C00031, C6H12O6)
* D-Glucose 6-phosphate (C00092, C6H13O9P)

Substrate-product pairs:
* ADP / AMP (RC00002)
* D-Glucose / D-Glucose 6-phosphate (RC00017)

Enzymes:
* ADP-specific glucose/glucosamine kinase (EC 2.7.1.147)

Orthologs:
* ADP-dependent glucokinase (ADPGK, K08074): human ADPGK

Cross-references:
* RHEA: 11463
